PathWhiz transport with no transporter recorded (Rattus norvegicus)

PC(22:1(13Z)/22:1(13Z)): Endoplasmic Reticulum Membrane <=> Mitochondrial membrane
PE(22:1(13Z)/22:2(13Z,16Z)): Mitochondrial Inner Membrane => Mitochondrial membrane
PE(22:1(13Z)/22:2(13Z,16Z)): Endoplasmic Reticulum Membrane => Mitochondrial membrane
PC(22:1(13Z)/22:2(13Z,16Z)): Endoplasmic Reticulum Membrane <=> Mitochondrial membrane
PE(22:1(13Z)/22:4(7Z,10Z,13Z,16Z)): Mitochondrial Inner Membrane => Mitochondrial membrane
PE(22:1(13Z)/22:4(7Z,10Z,13Z,16Z)): Endoplasmic Reticulum Membrane => Mitochondrial membrane
PC(22:1(13Z)/22:4(7Z,10Z,13Z,16Z)): Endoplasmic Reticulum Membrane <=> Mitochondrial membrane
PE(22:1(13Z)/22:5(4Z,7Z,10Z,13Z,16Z)): Mitochondrial Inner Membrane => Mitochondrial membrane
PE(22:1(13Z)/22:5(4Z,7Z,10Z,13Z,16Z)): Endoplasmic Reticulum Membrane => Mitochondrial membrane
PC(22:1(13Z)/22:5(4Z,7Z,10Z,13Z,16Z)): Endoplasmic Reticulum Membrane <=> Mitochondrial membrane
PE(22:1(13Z)/22:5(7Z,10Z,13Z,16Z,19Z)): Mitochondrial Inner Membrane => Mitochondrial membrane
PE(22:1(13Z)/22:5(7Z,10Z,13Z,16Z,19Z)): Endoplasmic Reticulum Membrane => Mitochondrial membrane
PC(22:1(13Z)/22:5(7Z,10Z,13Z,16Z,19Z)): Endoplasmic Reticulum Membrane <=> Mitochondrial membrane
PE(22:1(13Z)/22:6(4Z,7Z,10Z,13Z,16Z,19Z)): Mitochondrial Inner Membrane => Mitochondrial membrane
PE(22:1(13Z)/22:6(4Z,7Z,10Z,13Z,16Z,19Z)): Endoplasmic Reticulum Membrane => Mitochondrial membrane
PC(22:1(13Z)/22:6(4Z,7Z,10Z,13Z,16Z,19Z)): Endoplasmic Reticulum Membrane <=> Mitochondrial membrane
PE(22:1(13Z)/24:0): Mitochondrial Inner Membrane => Mitochondrial membrane
PE(22:1(13Z)/24:0): Endoplasmic Reticulum Membrane => Mitochondrial membrane
PC(22:1(13Z)/24:0): Endoplasmic Reticulum Membrane <=> Mitochondrial membrane
PE(22:1(13Z)/24:1(15Z)): Mitochondrial Inner Membrane => Mitochondrial membrane
PE(22:1(13Z)/24:1(15Z)): Endoplasmic Reticulum Membrane => Mitochondrial membrane
PC(22:1(13Z)/24:1(15Z)): Endoplasmic Reticulum Membrane <=> Mitochondrial membrane
PE(22:2(13Z,16Z)/22:2(13Z,16Z)): Mitochondrial Inner Membrane => Mitochondrial membrane
PE(22:2(13Z,16Z)/22:2(13Z,16Z)): Endoplasmic Reticulum Membrane => Mitochondrial membrane
PC(22:2(13Z,16Z)/22:2(13Z,16Z)): Endoplasmic Reticulum Membrane <=> Mitochondrial membrane
PE(22:2(13Z,16Z)/22:4(7Z,10Z,13Z,16Z)): Mitochondrial Inner Membrane => Mitochondrial membrane
PE(22:2(13Z,16Z)/22:4(7Z,10Z,13Z,16Z)): Endoplasmic Reticulum Membrane => Mitochondrial membrane
PC(22:2(13Z,16Z)/22:4(7Z,10Z,13Z,16Z)): Endoplasmic Reticulum Membrane <=> Mitochondrial membrane
PE(22:2(13Z,16Z)/22:5(4Z,7Z,10Z,13Z,16Z)): Mitochondrial Inner Membrane => Mitochondrial membrane
PE(22:2(13Z,16Z)/22:5(4Z,7Z,10Z,13Z,16Z)): Endoplasmic Reticulum Membrane => Mitochondrial membrane
PC(22:2(13Z,16Z)/22:5(4Z,7Z,10Z,13Z,16Z)): Endoplasmic Reticulum Membrane <=> Mitochondrial membrane
PE(22:2(13Z,16Z)/22:5(7Z,10Z,13Z,16Z,19Z)): Mitochondrial Inner Membrane => Mitochondrial membrane
PE(22:2(13Z,16Z)/22:5(7Z,10Z,13Z,16Z,19Z)): Endoplasmic Reticulum Membrane => Mitochondrial membrane
PC(22:2(13Z,16Z)/22:5(7Z,10Z,13Z,16Z,19Z)): Endoplasmic Reticulum Membrane <=> Mitochondrial membrane
PE(22:2(13Z,16Z)/22:6(4Z,7Z,10Z,13Z,16Z,19Z)): Mitochondrial Inner Membrane => Mitochondrial membrane
PE(22:2(13Z,16Z)/22:6(4Z,7Z,10Z,13Z,16Z,19Z)): Endoplasmic Reticulum Membrane => Mitochondrial membrane
PC(22:2(13Z,16Z)/22:6(4Z,7Z,10Z,13Z,16Z,19Z)): Endoplasmic Reticulum Membrane <=> Mitochondrial membrane
PE(22:2(13Z,16Z)/24:0): Mitochondrial Inner Membrane => Mitochondrial membrane
PE(22:2(13Z,16Z)/24:0): Endoplasmic Reticulum Membrane => Mitochondrial membrane
PC(22:2(13Z,16Z)/24:0): Endoplasmic Reticulum Membrane <=> Mitochondrial membrane
PE(22:2(13Z,16Z)/24:1(15Z)): Mitochondrial Inner Membrane => Mitochondrial membrane
PE(22:2(13Z,16Z)/24:1(15Z)): Endoplasmic Reticulum Membrane => Mitochondrial membrane
PC(22:2(13Z,16Z)/24:1(15Z)): Endoplasmic Reticulum Membrane <=> Mitochondrial membrane
PE(22:4(7Z,10Z,13Z,16Z)/22:4(7Z,10Z,13Z,16Z)): Mitochondrial Inner Membrane => Mitochondrial membrane
PE(22:4(7Z,10Z,13Z,16Z)/22:4(7Z,10Z,13Z,16Z)): Endoplasmic Reticulum Membrane => Mitochondrial membrane
PC(22:4(7Z,10Z,13Z,16Z)/22:4(7Z,10Z,13Z,16Z)): Endoplasmic Reticulum Membrane <=> Mitochondrial membrane
PE(22:4(7Z,10Z,13Z,16Z)/22:5(4Z,7Z,10Z,13Z,16Z)): Mitochondrial Inner Membrane => Mitochondrial membrane
PE(22:4(7Z,10Z,13Z,16Z)/22:5(4Z,7Z,10Z,13Z,16Z)): Endoplasmic Reticulum Membrane => Mitochondrial membrane
PC(22:4(7Z,10Z,13Z,16Z)/22:5(4Z,7Z,10Z,13Z,16Z)): Endoplasmic Reticulum Membrane <=> Mitochondrial membrane
PE(22:4(7Z,10Z,13Z,16Z)/22:5(7Z,10Z,13Z,16Z,19Z)): Mitochondrial Inner Membrane => Mitochondrial membrane
PE(22:4(7Z,10Z,13Z,16Z)/22:5(7Z,10Z,13Z,16Z,19Z)): Endoplasmic Reticulum Membrane => Mitochondrial membrane
PC(22:4(7Z,10Z,13Z,16Z)/22:5(7Z,10Z,13Z,16Z,19Z)): Endoplasmic Reticulum Membrane <=> Mitochondrial membrane
PE(22:4(7Z,10Z,13Z,16Z)/22:6(4Z,7Z,10Z,13Z,16Z,19Z)): Mitochondrial Inner Membrane => Mitochondrial membrane
PE(22:4(7Z,10Z,13Z,16Z)/22:6(4Z,7Z,10Z,13Z,16Z,19Z)): Endoplasmic Reticulum Membrane => Mitochondrial membrane
PC(22:4(7Z,10Z,13Z,16Z)/22:6(4Z,7Z,10Z,13Z,16Z,19Z)): Endoplasmic Reticulum Membrane <=> Mitochondrial membrane
PE(22:4(7Z,10Z,13Z,16Z)/24:0): Mitochondrial Inner Membrane => Mitochondrial membrane
PE(22:4(7Z,10Z,13Z,16Z)/24:0): Endoplasmic Reticulum Membrane => Mitochondrial membrane
PC(22:4(7Z,10Z,13Z,16Z)/24:0): Endoplasmic Reticulum Membrane <=> Mitochondrial membrane
PE(22:4(7Z,10Z,13Z,16Z)/24:1(15Z)): Mitochondrial Inner Membrane => Mitochondrial membrane
PE(22:4(7Z,10Z,13Z,16Z)/24:1(15Z)): Endoplasmic Reticulum Membrane => Mitochondrial membrane
PC(22:4(7Z,10Z,13Z,16Z)/24:1(15Z)): Endoplasmic Reticulum Membrane <=> Mitochondrial membrane
PE(22:5(4Z,7Z,10Z,13Z,16Z)/22:5(4Z,7Z,10Z,13Z,16Z)): Mitochondrial Inner Membrane => Mitochondrial membrane
PE(22:5(4Z,7Z,10Z,13Z,16Z)/22:5(4Z,7Z,10Z,13Z,16Z)): Endoplasmic Reticulum Membrane => Mitochondrial membrane
PC(22:5(4Z,7Z,10Z,13Z,16Z)/22:5(4Z,7Z,10Z,13Z,16Z)): Endoplasmic Reticulum Membrane <=> Mitochondrial membrane
PE(22:5(4Z,7Z,10Z,13Z,16Z)/22:5(7Z,10Z,13Z,16Z,19Z)): Mitochondrial Inner Membrane => Mitochondrial membrane; L-Palmitoylcarnitine: Cytoplasm => Mitochondrial Matrix
PE(22:5(4Z,7Z,10Z,13Z,16Z)/22:5(7Z,10Z,13Z,16Z,19Z)): Endoplasmic Reticulum Membrane => Mitochondrial membrane
PC(22:5(4Z,7Z,10Z,13Z,16Z)/22:5(7Z,10Z,13Z,16Z,19Z)): Endoplasmic Reticulum Membrane <=> Mitochondrial membrane
PE(22:5(4Z,7Z,10Z,13Z,16Z)/22:6(4Z,7Z,10Z,13Z,16Z,19Z)): Mitochondrial Inner Membrane => Mitochondrial membrane
PE(22:5(4Z,7Z,10Z,13Z,16Z)/22:6(4Z,7Z,10Z,13Z,16Z,19Z)): Endoplasmic Reticulum Membrane => Mitochondrial membrane
PC(22:5(4Z,7Z,10Z,13Z,16Z)/22:6(4Z,7Z,10Z,13Z,16Z,19Z)): Endoplasmic Reticulum Membrane <=> Mitochondrial membrane
PE(22:5(4Z,7Z,10Z,13Z,16Z)/24:0): Endoplasmic Reticulum Membrane => Mitochondrial membrane
PC(22:5(4Z,7Z,10Z,13Z,16Z)/24:0): Endoplasmic Reticulum Membrane <=> Mitochondrial membrane
PE(22:5(4Z,7Z,10Z,13Z,16Z)/24:1(15Z)): Endoplasmic Reticulum Membrane => Mitochondrial membrane
PC(22:5(4Z,7Z,10Z,13Z,16Z)/24:1(15Z)): Endoplasmic Reticulum Membrane <=> Mitochondrial membrane
PE(22:5(7Z,10Z,13Z,16Z,19Z)/22:5(7Z,10Z,13Z,16Z,19Z)): Mitochondrial Inner Membrane => Mitochondrial membrane
PE(22:5(7Z,10Z,13Z,16Z,19Z)/22:5(7Z,10Z,13Z,16Z,19Z)): Endoplasmic Reticulum Membrane => Mitochondrial membrane
PC(22:5(7Z,10Z,13Z,16Z,19Z)/22:5(7Z,10Z,13Z,16Z,19Z)): Endoplasmic Reticulum Membrane <=> Mitochondrial membrane
PE(22:5(7Z,10Z,13Z,16Z,19Z)/22:6(4Z,7Z,10Z,13Z,16Z,19Z)): Mitochondrial Inner Membrane => Mitochondrial membrane; Biotin: Extracellular Space => Cytoplasm
PE(22:5(7Z,10Z,13Z,16Z,19Z)/22:6(4Z,7Z,10Z,13Z,16Z,19Z)): Endoplasmic Reticulum Membrane => Mitochondrial membrane
PC(22:5(7Z,10Z,13Z,16Z,19Z)/22:6(4Z,7Z,10Z,13Z,16Z,19Z)): Endoplasmic Reticulum Membrane <=> Mitochondrial membrane
PE(22:5(7Z,10Z,13Z,16Z,19Z)/24:0): Mitochondrial Inner Membrane => Mitochondrial membrane; 4-Trimethylammoniobutanoic acid: Cytoplasm => Liver, Cytoplasm
PE(22:5(7Z,10Z,13Z,16Z,19Z)/24:0): Endoplasmic Reticulum Membrane => Mitochondrial membrane
PC(22:5(7Z,10Z,13Z,16Z,19Z)/24:0): Endoplasmic Reticulum Membrane <=> Mitochondrial membrane
PE(22:5(7Z,10Z,13Z,16Z,19Z)/24:1(15Z)): Mitochondrial Inner Membrane => Mitochondrial membrane; Hydrogen peroxide: Extracellular Space => Blood Vessel
PE(22:5(7Z,10Z,13Z,16Z,19Z)/24:1(15Z)): Endoplasmic Reticulum Membrane => Mitochondrial membrane
PC(22:5(7Z,10Z,13Z,16Z,19Z)/24:1(15Z)): Endoplasmic Reticulum Membrane <=> Mitochondrial membrane
PE(22:6(4Z,7Z,10Z,13Z,16Z,19Z)/22:6(4Z,7Z,10Z,13Z,16Z,19Z)): Mitochondrial Inner Membrane => Mitochondrial membrane
PE(22:6(4Z,7Z,10Z,13Z,16Z,19Z)/22:6(4Z,7Z,10Z,13Z,16Z,19Z)): Endoplasmic Reticulum Membrane => Mitochondrial membrane